A KEGG ortholog group

[Diseases]
Koolen-De Vries syndrome (H02121)

[Functional classification]
KEGG Orthology (KO) > Brite Hierarchies > Protein families: genetic information processing > Chromosome and associated proteins
Chromosome and associated proteins > Eukaryotic type > Histone modification proteins > HAT complexes > NSL complex

This ortholog is KAT8 regulatory NSL complex subunit 1.
KEGG ortholog K18400
Symbol: KANSL1

[Genes in model organisms]
Homo sapiens (human): KANSL1
Mus musculus (house mouse): Kansl1
Drosophila melanogaster (fruit fly): nsl1
Rattus norvegicus (rat): Kansl1
Danio rerio (zebrafish): kansl1a, kansl1b

[References]
Cai Y et al. Subunit composition and substrate specificity of a MOF-containing histone acetyltransferase distinct from the male-specific lethal (MSL) complex. J Biol Chem 285:4268-72 (2010) doi:10.1074/jbc.C109.087981
